Curated chemical-gene interactions, Comparative Toxicogenomics Database
Organism: Mus musculus

The compound results in decreased expression of mRNA:
- Mmp2, Mmp9 (PMID 30076913)

The compound results in decreased expression of protein:
- Mmp2, Mmp9 (PMID 30076913)

The compound results in increased expression of mRNA:
- Hmox1 (PMID 30076913)

The compound results in increased expression of protein:
- Hmox1 (PMID 30076913)

Interactions in context:
- the compound inhibits the reaction [Lead results in increased expression of APP protein] (PMID 31539617)
- the compound inhibits the reaction [Lead results in increased expression of BAX protein] (PMID 31539617)
- the compound inhibits the reaction [Lead results in decreased expression of BCL2 protein] (PMID 31539617)
- the compound promotes the reaction [Lead results in increased expression of BECN1 protein] (PMID 31539617)
- the compound inhibits the reaction [Lead results in increased cleavage of CASP3 protein] (PMID 31539617)
- the compound inhibits the reaction [Lead results in decreased phosphorylation of CREB1 protein] (PMID 31539617)
- the compound inhibits the reaction [Lead results in decreased expression of DLG4 protein] (PMID 31539617)
- Cycloheximide inhibits the reaction [the compound results in increased expression of HMOX1 protein] (PMID 30076913)
- Dactinomycin inhibits the reaction [the compound results in increased expression of HMOX1 protein] (PMID 30076913)
- HMOX1 protein promotes the reaction [the compound results in decreased expression of MMP2 protein] (PMID 30076913)
- HMOX1 protein promotes the reaction [the compound results in decreased expression of MMP9 protein] (PMID 30076913)
- NFE2L2 protein promotes the reaction [the compound results in increased expression of HMOX1 protein] (PMID 30076913)
- the compound inhibits the reaction [Lead results in increased expression of IL6 protein] (PMID 31539617)
- the compound inhibits the reaction [INS1 protein affects the localization of SLC2A4 protein] (PMID 18591783)
- the compound inhibits the reaction [INS1 protein results in increased uptake of Deoxyglucose] (PMID 18591783)
- the compound inhibits the reaction [Lead results in increased phosphorylation of MAPT protein] (PMID 31539617)
- the compound inhibits the reaction [Lead results in decreased expression of MME protein] (PMID 31539617)
- NFE2L2 protein promotes the reaction [the compound results in decreased expression of MMP2 protein] (PMID 30076913)
- tin protoporphyrin IX inhibits the reaction [the compound results in decreased expression of MMP2 mRNA] (PMID 30076913)
- tin protoporphyrin IX inhibits the reaction [the compound results in decreased expression of MMP2 protein] (PMID 30076913)
- zinc protoporphyrin inhibits the reaction [the compound results in decreased expression of MMP2 mRNA] (PMID 30076913)
- zinc protoporphyrin inhibits the reaction [the compound results in decreased expression of MMP2 protein] (PMID 30076913)
- NFE2L2 protein promotes the reaction [the compound results in decreased expression of MMP9 protein] (PMID 30076913)
- tin protoporphyrin IX inhibits the reaction [the compound results in decreased expression of MMP9 mRNA] (PMID 30076913)
- tin protoporphyrin IX inhibits the reaction [the compound results in decreased expression of MMP9 protein] (PMID 30076913)
- zinc protoporphyrin inhibits the reaction [the compound results in decreased expression of MMP9 mRNA] (PMID 30076913)
- zinc protoporphyrin inhibits the reaction [the compound results in decreased expression of MMP9 protein] (PMID 30076913)
- the compound inhibits the reaction [Lead results in increased expression of MYD88 protein] (PMID 31539617)
- the compound inhibits the reaction [Lipopolysaccharides results in increased expression of NOS2 mRNA] (PMID 17177504)
- the compound inhibits the reaction [Lead affects the localization of RELA protein] (PMID 31539617)
- the compound inhibits the reaction [Lead results in decreased expression of SIRT1 protein] (PMID 31539617)
- the compound results in increased activity of and results in increased phosphorylation of SIRT1 protein (PMID 34216621)
- the compound inhibits the reaction [Lead results in decreased expression of SNAP25 protein] (PMID 31539617)
- the compound inhibits the reaction [Lead results in increased expression of TLR4 protein] (PMID 31539617)
- the compound inhibits the reaction [Lead results in increased expression of TNF protein] (PMID 31539617)

Effects on cell and tissue processes:
- the compound inhibits the reaction [[Lead results in increased import into nucleus] which results in increased import of and affects the localization of RELA protein], in Brain (PMID 31539617)
- the compound inhibits the reaction [Lead results in decreased learning] (PMID 31539617)
- the compound inhibits the reaction [Lead results in decreased memory] (PMID 31539617)
- the compound results in increased negative regulation of cell migration, in Mammary Glands, Animal, Cell Line, Tumor (PMID 30076913)
- the compound results in increased negative regulation of cell population proliferation, in Mammary Glands, Animal, Cell Line, Tumor (PMID 30076913)
- the compound results in increased positive regulation of protein import into nucleus, in Mammary Glands, Animal, Cell Line, Tumor (PMID 30076913)
- [the compound results in increased positive regulation of protein import into nucleus] which affects the localization of NFE2L2 protein, in Mammary Glands, Animal, Cell Line, Tumor (PMID 30076913)

Compound: fisetin (MeSH C017875)
